MNXR173719: xylitol:NAD+ oxidoreductase

Reaction: NADH (MNXM10) + alpha-D-xylose (MNXM146363) + H(+) (MNXM1) = xylitol (MNXM737068) + NAD(+) (MNXM8)
Mass and charge balanced.
Compounds:
- NADH (MNXM10; chebi:57945), C21H27N7O14P2, charge -2, SMILES NC(=O)C1=CN([C@@H]2O[C@H](COP(=O)([O-])OP(=O)([O-])OC[C@H]3O[C@@H](N4C=NC5=C4N=CN=C5N)[C@H](O)[C@@H]3O)[C@@H](O)[C@H]2O)C=CC1
- alpha-D-xylose (MNXM146363; chebi:28518), C5H10O5, charge 0, SMILES O[C@@H]1[C@@H](O)[C@@H](O)OC[C@H]1O
- H(+) (MNXM1; mnx:PROTON), H, charge 1, SMILES [H+]
- xylitol (MNXM737068; chebi:17151), C5H12O5, charge 0, SMILES OC[C@@H](O)[C@H](O)[C@@H](O)CO
- NAD(+) (MNXM8; chebi:57540), C21H26N7O14P2, charge -1, SMILES NC(=O)C1=CC=C[N+]([C@@H]2O[C@H](COP(=O)([O-])OP(=O)([O-])OC[C@H]3O[C@@H](N4C=NC5=C4N=CN=C5N)[C@H](O)[C@@H]3O)[C@@H](O)[C@H]2O)=C1
EC numbers: 1.1.1.307 (D-xylose reductase [NAD(P)H])

The same reaction in each source database:
- ModelSEED rxn16320 (xylitol:NAD+ oxidoreductase; D-xylose reductase; NAD(P)H-dependent xylose reductase; R09477; XylR; XyrA; dsXR; dual specific xylose reductase; monospecific xylose reductase; msXR; xylitol:NAD(P)+ oxidoreductase; xylose reductase): NAD + Xylitol = NADH + H+ + alpha-D-Xylose
